NPBWR1: innate immunity interactions
Curated in InnateDB. Organism: Homo sapiens.

NPBWR1 interacts with EGR1 (physical association; NPBWR1 dna). chromatin immunoprecipitation assay, prostate cancer cell line, PMID 19032775